Organism: Homo sapiens

Complexes listed under this subunit:
[this subunit] x2 [PDB; PDB:1so0, PDB:1snz]

Subunit: GALM